SBML model, repository sybila/biodivine-boolean-models: VEGF Pathway of Drosophila Signaling Pathway

Publication: PMID 23868318

A limited number of signalling pathways are involved in the specification of cell fate during the development of all animals. Several of these pathways were originally identified in Drosophila. To clarify their roles, and possible cross-talk, we have built a logical model for the nine key signalling pathways recurrently used in metazoan development. In each case, we considered the associated ligands, receptors, signal transducers, modulators, and transcription factors reported in the literature. Implemented using the logical modelling software GINsim, the resulting models qualitatively recapitulate the main characteristics of each pathway, in wild type as well as in various mutant situations (e.g. loss-of-function or gain-of-function). These models constitute pluggable modules that can be used to assemble comprehensive models of complex developmental processes. Moreover, these models of Drosophila pathways could serve as scaffolds for more complicated models of orthologous mammalian pathways. Comprehensive model annotations and GINsim files are provided for each of the nine considered pathways. (Fig3C from the paper)

Compartments: extracellular; cytosol

Species
- Pvf3 [extracellular]: symbol S_3; fixed. Vascular endothelial growth factor 3 UniProt ID: Q9VM39 Gene Name: Pvf3
- msk [extracellular]: symbol S_5; fixed. RPS6KA4 = ribosomal protein S6 kinase, 90kDa, polypeptide 4 UniProt ID: A0PJF8
- Ksr [extracellular]: symbol S_6; fixed. Protein Kinase Suppressor of RAS UniProt ID: Q24171 Gene Name: ksr Gene ID: 4066
- Sty [extracellular]: symbol S_8; fixed. Sprouty Protein UniProt ID: O44783 Gene Name: sty Gene ID: 38424
- Pvf1 [extracellular]: symbol S_11; fixed. Vascular endothelial growth factor 1. UniProt ID: Q9VWP6 Gene Name: Pvf1 Ge
- Src42 [extracellular]: symbol S_12; fixed. Src oncogene Gene Name: Src42A Gene ID: 35524
- Pvf2 [extracellular]: symbol S_13; fixed. Vascular endothelial growth factor 2 UniProt ID: Q9VM43 Gene Name: Pvf2
- CNK [extracellular]: symbol S_16; fixed. Connector Enhancer of KSR (CNK) UniProt ID: Q7KNQ9 Gene Name: cnk Gene ID: 36952
- Drk [cytosol]: symbol S_1; initial 0; levels 0-1. Downstream of receptor kinase (DRK) UniProt ID: Q08012 Gene Name: drk Gene ID: 3649
- Dsor1 [cytosol]: symbol S_2; initial 0; levels 0-1. Downstream of RAF1 (DSOR1) UniProt ID: X2JAZ3 Gene Name: Dsor1 Gene ID: 31872
- Raf [cytosol]: symbol S_4; initial 0; levels 0-1. RAF1 = v-raf-1 murine leukemia viral oncogene homolog 1
- Pnt [cytosol]: symbol S_7; initial 0; levels 0-1. Pointed (PNT) UniProt ID: B4HFD9 Gene Name: pnt
- Sos [cytosol]: symbol S_9; initial 0; levels 0-1. SOS1 = son of sevenless homolog 1 (Drosophila) UniProt ID: Q07889 Gene Name: SOS1
- Pvr [cytosol]: symbol S_10; initial 0; levels 0-1. Vascular endothelial growth receptor UniProt ID: B6IDV6 Gene Name: Pvr Gene ID: 341
- Rl [cytosol]: symbol S_14; initial 0; levels 0-1. RL (Rolled/MAPK) mitogen-activated protein kinase ERK-A UniProt ID: P40417
- Ras [cytosol]: symbol S_15; initial 0; levels 0-1. Raspberry Ras-like protein 2 (RAS) UniProt ID: P04388 Gene Name: ras
- Targets [cytosol]: symbol S_17; initial 0; levels 0-1. Target nodes from the paper [1]
- Aop [cytosol]: symbol S_18; initial 0; levels 0-1. transcriptional Co-repressor Anterior Open

Logical rules
- Drk [cytosol]: level 1 if S_10 = 1; otherwise 0
   inputs: Pvr [cytosol] (activates)
   Pvr activates Drk [1].
- Dsor1 [cytosol]: level 1 if S_4 = 1; otherwise 0
   inputs: Raf [cytosol] (activates)
   Raf positively regulates DSOR1 [1, 2]
- Raf [cytosol]: level 1 if S_15 = 1 and S_16 = 1 and S_6 = 1 and S_12 = 1; otherwise 0
   inputs: CNK [extracellular] (activates), Ksr [extracellular] (activates), Src42 [extracellular] (activates), Ras [cytosol] (activates)
   CNK activates RAF [1]. Src42 activates RAF [1]. Ksr activates RAF [1, 2]. Ras activates RAF [1, 2].
- Pnt [cytosol]: level 1 if S_14 = 1; otherwise 0
   inputs: Rl [cytosol] (activates)
   R1 positively regulates Pnt [1, 2, 3, 4, 5, 6, 7, 8, 9, 10]
- Sos [cytosol]: level 1 if S_1 = 1; otherwise 0
   inputs: Drk [cytosol] (activates)
   Drk positively regulates sos [1]
- Pvr [cytosol]: level 1 if S_13 = 1 or S_11 = 1 or S_3 = 1; otherwise 0
   inputs: Pvf2 [extracellular] (activates), Pvf3 [extracellular] (activates), Pvf1 [extracellular] (activates)
   Three genes in the Drosophila genome code for PVR ligands: PVF1, PVF2, and PVF3. [1, 2]
- Rl [cytosol]: level 1 if S_2 = 1 and S_5 = 1; otherwise 0
   inputs: Dsor1 [cytosol] (activates), msk [extracellular] (activates)
   msk activates Rl [1]. Dsor1 activates Rl [1, 2]
- Ras [cytosol]: level 1 if S_9 = 1 and not (S_8 = 1); otherwise 0
   inputs: Sty [extracellular] (inhibits), Sos [cytosol] (activates)
   Sos positively regulates Ras [1]. Sty negatively regulates Ras [1].
- Targets [cytosol]: level 1 if S_7 = 1 and not (S_18 = 1); otherwise 0
   inputs: Aop [cytosol] (inhibits), Pnt [cytosol] (activates)
   Pnt positively regulates Targets [1]. Aop negatively  regulates Targets [1].
- Aop [cytosol]: level 1 if not (S_14 = 1); otherwise 0
   inputs: Rl [cytosol] (inhibits)
   Rl inhibits Aop [1, 2]